Curated chemical-gene interactions, Comparative Toxicogenomics Database
Organism: Homo sapiens

The compound results in increased expression of mRNA:
- BGLAP, RUNX2, SP7, SPARC (PMID 26362186)
- ABCB1, CYP3A4, UGT1A1 (PMID 25472953)
- PLAT (PMID 8018658)
- PLAU (PMID 9220151)

The compound results in increased expression of protein:
- PLAT (PMID 8018658)
- PLAU (PMID 9220151)

The compound results in decreased activity of protein:
- SERPINE1 (PMID 8018658)

Interactions in context:
- NR1I2 protein promotes the reaction [the compound results in increased expression of ABCB1 mRNA] (PMID 25472953)
- ABCB11 protein results in increased transport of the compound (PMID 25297453)
- ABCC1 protein results in increased transport of the compound (PMID 25297453)
- ABCC2 protein results in increased transport of the compound (PMID 25297453)
- ABCG2 protein results in increased transport of the compound (PMID 25297453)
- Fulvestrant inhibits the reaction [the compound results in increased expression of BGLAP mRNA] (PMID 26362186)
- the compound results in increased phosphorylation of and results in increased activity of ESR1 protein (PMID 26362186)
- the compound inhibits the reaction [Lipopolysaccharides results in increased expression of F3 mRNA] (PMID 9102164)
- the compound inhibits the reaction [Lipopolysaccharides results in increased expression of F3 protein] (PMID 9102164)
- the compound inhibits the reaction [Hydrogen Peroxide results in increased expression of and results in increased secretion of FN1 protein] (PMID 16632126)
- the compound inhibits the reaction [Hydrogen Peroxide results in increased expression of FN1 mRNA] (PMID 16632126)
- the compound inhibits the reaction [TNF protein results in increased expression of and results in increased secretion of FN1 protein] (PMID 16632126)
- the compound inhibits the reaction [TNF protein results in increased expression of FN1 mRNA] (PMID 16632126)
- [GRIN1 protein co-treated with GRIN2B protein] results in increased susceptibility to the compound (PMID 19224577)
- the compound inhibits the reaction [Hydrogen Peroxide results in increased phosphorylation of MAPK1 protein] (PMID 16632126)
- the compound inhibits the reaction [TNF protein results in increased phosphorylation of MAPK1 protein] (PMID 16458614, 16632126)
- the compound inhibits the reaction [Hydrogen Peroxide results in increased phosphorylation of MAPK3 protein] (PMID 16632126)
- the compound inhibits the reaction [TNF protein results in increased phosphorylation of MAPK3 protein] (PMID 16458614, 16632126)
- the compound inhibits the reaction [Lipopolysaccharides results in increased degradation of NFKBIA protein] (PMID 9102164)
- the compound promotes the reaction [Lipopolysaccharides results in increased expression of NFKBIA mRNA] (PMID 9102164)
- the compound binds to and results in increased activity of NR1I2 protein (PMID 25472953)
- NR1I2 protein promotes the reaction [the compound results in increased expression of UGT1A1 mRNA] (PMID 25472953)
- NR1I2 protein results in increased susceptibility to the compound (PMID 25472953)
- the compound results in increased expression of [PLAT protein binds to SERPINE1 protein] (PMID 8018658)
- Fulvestrant inhibits the reaction [the compound results in increased expression of RUNX2 mRNA] (PMID 26362186)
- the compound inhibits the reaction [Lipopolysaccharides results in increased expression of SERPINE1 mRNA] (PMID 9102164)
- the compound inhibits the reaction [Lipopolysaccharides results in increased expression of SERPINE1 protein] (PMID 9102164)
- the compound inhibits the reaction [TNF protein results in increased expression of and results in increased secretion of SERPINE1 protein] (PMID 16458614)
- the compound inhibits the reaction [TNF protein results in increased expression of SERPINE1 mRNA] (PMID 16458614)
- SLCO1B3 protein binds to and results in increased transport of the compound (PMID 25297453)
- Fulvestrant inhibits the reaction [the compound results in increased expression of SP7 mRNA] (PMID 26362186)
- Fulvestrant inhibits the reaction [the compound results in increased expression of SPARC mRNA] (PMID 26362186)
- the compound inhibits the reaction [Lipopolysaccharides results in increased expression of TNF protein] (PMID 9102164)

Effects on cell and tissue processes:
- the compound inhibits the reaction [TNF protein results in increased activation of protein kinase B activity], in Aorta, Muscle, Smooth, Vascular, Cells, Cultured (PMID 16458614)
- the compound results in increased endothelial tube morphogenesis, in Human Umbilical Vein Endothelial Cells, Cells, Cultured (PMID 25533511)
- the compound results in increased gap junction-mediated intercellular transport, in HeLa Cells (PMID 23900706)
- the compound results in increased negative regulation of DNA biosynthetic process, in HL-60 Cells (PMID 1786946)
- the compound inhibits the reaction [APP protein modified form results in increased negative regulation of long-term synaptic potentiation], in CA1 Region, Hippocampal, Pyramidal Cells (PMID 25213453)
- Tetrodotoxin inhibits the reaction [the compound inhibits the reaction [APP protein modified form results in increased negative regulation of long-term synaptic potentiation]], in CA1 Region, Hippocampal, Pyramidal Cells (PMID 25213453)
- the compound results in increased positive regulation of apoptotic process, in Colon, Cell Line, Tumor (PMID 17912442)
- Fulvestrant inhibits the reaction [the compound results in increased positive regulation of bone mineralization], in Bone Marrow, Osteoblasts (PMID 26362186)
- the compound results in increased positive regulation of bone mineralization, in Bone Marrow, Osteoblasts (PMID 26362186)
- the compound inhibits the reaction [Excitatory Amino Acid Agonists results in increased positive regulation of cell death], in HEK293 Cells (PMID 19224577)
- the compound inhibits the reaction [[GRIN1 protein co-treated with GRIN2B protein] promotes the reaction [Excitatory Amino Acid Agonists results in increased positive regulation of cell death]], in HEK293 Cells (PMID 19224577)
- the compound promotes the reaction [Cisplatin results in increased positive regulation of cell death], in HeLa Cells (PMID 23900706)
- the compound results in decreased positive regulation of cell population proliferation, in Colon, Cell Line, Tumor (PMID 17912442, 19048608)
- the compound results in increased positive regulation of endothelial cell migration, in Human Umbilical Vein Endothelial Cells, Cells, Cultured (PMID 25533511)
- the compound results in increased positive regulation of endothelial cell proliferation, in Human Umbilical Vein Endothelial Cells, Cells, Cultured (PMID 25533511)
- Semaxinib inhibits the reaction [the compound results in increased positive regulation of endothelial cell proliferation], in Human Umbilical Vein Endothelial Cells, Cells, Cultured (PMID 25533511)
- SH-6 compound inhibits the reaction [the compound results in increased positive regulation of endothelial cell proliferation], in Human Umbilical Vein Endothelial Cells, Cells, Cultured (PMID 25533511)
- Wortmannin inhibits the reaction [the compound results in increased positive regulation of endothelial cell proliferation], in Human Umbilical Vein Endothelial Cells, Cells, Cultured (PMID 25533511)
- the compound results in increased positive regulation of fibrinolysis, in Human Umbilical Vein Endothelial Cells, Cells, Cultured (PMID 8018658)
- the compound results in increased positive regulation of neutrophil differentiation, in HL-60 Cells (PMID 1786946)
- the compound promotes the reaction [NR1I2 protein results in increased positive regulation of NF-kappaB transcription factor activity], in HT29 Cells (PMID 25472953)
- [NR1I2 protein co-treated with the compound] inhibits the reaction [TNF protein results in increased positive regulation of NF-kappaB transcription factor activity], in HT29 Cells (PMID 25472953)
- NR1I2 protein promotes the reaction [the compound results in decreased positive regulation of NF-kappaB transcription factor activity], in HT29 Cells (PMID 25472953)
- the compound results in increased positive regulation of osteoblast differentiation, in Bone Marrow, Osteoblasts (PMID 26362186)
- the compound inhibits the reaction [TNF protein results in increased positive regulation of reactive oxygen species biosynthetic process], in Arteries, Muscle, Smooth, Vascular, Cells, Cultured (PMID 16632126)
- the compound inhibits the reaction [Hydrogen Peroxide results in increased positive regulation of smooth muscle cell migration], in Arteries, Muscle, Smooth, Vascular, Cells, Cultured (PMID 16632126)
- the compound inhibits the reaction [TNF protein results in increased positive regulation of smooth muscle cell migration], in Arteries, Muscle, Smooth, Vascular, Cells, Cultured (PMID 16632126)
- [isoborneol results in increased regulation of membrane permeability] which results in increased uptake of the compound, in Caco-2 Cells (PMID 23691437)

Compound: notoginsenoside R1 (MeSH C072936)
